Pathway figure: Genomic aberration of the proliferative and invasive pathways of glioma signalling
Paper: Newcastle Disease Virus Interaction in Targeted Therapy against Proliferation and Invasion Pathways of Glioblastoma Multiforme. Jafri Malin Abdullah, et al. Biomed Res Int. 2014;2014:386470. PMC4160635, F1
Automatic matches of the figure's words to Homo sapiens gene names (unchecked): EGF, PTEN, RAC1

Caption: Genomic aberration of the proliferative and invasive pathways of glioma signalling. The extrinsic activation of growth factor receptors triggers the major signal transduction crossroad Ras-GTP, which conveys the message into the Raf-MAPK-ERK pathway or the PI3K-AKT or PI3K-Rho GTPase Rac1 pathway and leads the cell through the G1 restriction points of cell cycle. This signalling activation promotes an aberrant cell cycle that continuously produces mutated cells and promotes invasion signalling, resulting in an aggressive phenotype [–]. The control over cell division at checkpoint 1 is normally maintained by p53, a tumour suppressor that also contributes to DNA repair and cell death pathways.
